4-amino-4-deoxy-alpha-L-arabinose undecaprenyl phosphate biosynthesis in Yersinia pestis

Class: Glycolipid biosynthesis

Sub-pathway: 4-amino-4-deoxy-alpha-L-arabinose undecaprenyl phosphate from UDP-4-deoxy-4-formamido-beta-L-arabinose and undecaprenyl phosphate
Step 1 of 2: Undecaprenyl-phosphate 4-deoxy-4-formamido-L-arabinose transferase, gene arnC (YPO2421), UniProt Q8ZDX7, EC 2.4.2.53
  UDP-4-deoxy-4-formamido-beta-L-arabinose + di-trans,octa-cis-undecaprenyl phosphate = 4-deoxy-4-formamido-alpha-L-arabinopyranosyl di-trans,octa-cis-undecaprenyl phosphate + UDP [RHEA:27722]
  Location: Cell inner membrane; Multi-pass membrane protein
  Function: Catalyzes the transfer of 4-deoxy-4-formamido-L-arabinose from UDP to undecaprenyl phosphate. The modified arabinose is attached to lipid A and is required for resistance to polymyxin and cationic antimicrobial peptides.
  Evidence for the pathway: by sequence model
Step 2 of 2: Probable 4-deoxy-4-formamido-L-arabinose-phosphoundecaprenol deformylase ArnD, gene arnD (YPO2419), UniProt Q7CIT9, EC 3.5.1.n3
  4-deoxy-4-formamido-alpha-L-arabinopyranosyl di-trans,octa-cis-undecaprenyl phosphate + H2O = 4-amino-4-deoxy-alpha-L-arabinopyranosyl di-trans,octa-cis-undecaprenyl phosphate + formate [RHEA:27734]
  Function: Catalyzes the deformylation of 4-deoxy-4-formamido-L-arabinose-phosphoundecaprenol to 4-amino-4-deoxy-L-arabinose-phosphoundecaprenol. The modified arabinose is attached to lipid A and is required for resistance to polymyxin and cationic antimicrobial peptides.
  Evidence for the pathway: by sequence model
